Organism: Burkholderia orbicola (strain AU 1054)

Member: 2-dehydro-3-deoxyphosphooctonate aldolase, gene kdsA (Bcen_5969), UniProt Q1BHS1, EC 2.5.1.55
  D-arabinose 5-phosphate + phosphoenolpyruvate + H2O = 3-deoxy-alpha-D-manno-2-octulosonate-8-phosphate + phosphate [RHEA:14053]
  Location: Cytoplasm
  Evidence for the pathway: by sequence model
Member: 3-deoxy-manno-octulosonate cytidylyltransferase, gene kdsB (Bcen_1935), UniProt Q1BU67, EC 2.7.7.38
  3-deoxy-alpha-D-manno-oct-2-ulosonate + CTP = CMP-3-deoxy-beta-D-manno-octulosonate + diphosphate [RHEA:23448]
  Location: Cytoplasm
  Evidence for the pathway: by sequence model

Pathway: lipopolysaccharide biosynthesis (bacterial outer membrane biogenesis) in Burkholderia orbicola (strain AU 1054).
